Organism: Haemophilus influenzae (strain 86-028NP)

Sub-pathway: L-tryptophan from chorismate
Step 2 of 5: Anthranilate phosphoribosyltransferase, gene trpD (NTHI1764), UniProt Q4QKA1, EC 2.4.2.18
  N-(5-phospho-beta-D-ribosyl)anthranilate + diphosphate = 5-phospho-alpha-D-ribose 1-diphosphate + anthranilate [RHEA:11768]
  Cofactors: Mg(2+)
  Function: Catalyzes the transfer of the phosphoribosyl group of 5-phosphorylribose-1-pyrophosphate (PRPP) to anthranilate to yield N-(5'-phosphoribosyl)-anthranilate (PRA).
  Evidence for the pathway: by sequence model
Step 5 of 5: Tryptophan synthase alpha chain, gene trpA (NTHI1701), UniProt Q4QKF6, EC 4.2.1.20
  (1S,2R)-1-C-(indol-3-yl)glycerol 3-phosphate + L-serine = D-glyceraldehyde 3-phosphate + L-tryptophan + H2O [RHEA:10532]
  Function: The alpha subunit is responsible for the aldol cleavage of indoleglycerol phosphate to indole and glyceraldehyde 3-phosphate.
  Evidence for the pathway: by sequence model
Step 5 of 5: Tryptophan synthase beta chain, gene trpB (NTHI1702), UniProt Q4QKF5, EC 4.2.1.20
  (1S,2R)-1-C-(indol-3-yl)glycerol 3-phosphate + L-serine = D-glyceraldehyde 3-phosphate + L-tryptophan + H2O [RHEA:10532]
  Cofactors: pyridoxal 5'-phosphate
  Function: The beta subunit is responsible for the synthesis of L-tryptophan from indole and L-serine.
  Evidence for the pathway: by sequence model

Pathway: L-tryptophan biosynthesis (amino-acid biosynthesis) in Haemophilus influenzae (strain 86-028NP).
